MNXR120529: reaction in the MetaNetX namespace

Reaction: NADH + 2,5-xylenol + H(+) + O2 = 5-(hydroxymethyl)-2-methylphenol + NAD(+) + H2O
Mass and charge balanced.
Compounds:
- NADH (MNXM10; chebi:57945), C21H27N7O14P2, charge -2, SMILES NC(=O)C1=CN([C@@H]2O[C@H](COP(=O)([O-])OP(=O)([O-])OC[C@H]3O[C@@H](N4C=NC5=C4N=CN=C5N)[C@H](O)[C@@H]3O)[C@@H](O)[C@H]2O)C=CC1
- 2,5-xylenol (MNXM116464; chebi:191381), C8H10O, charge 0, SMILES CC1=CC(O)=C(C)C=C1
- H(+) (MNXM1; mnx:PROTON), H, charge 1, SMILES [H+]
- O2 (MNXM735438; chebi:15379), O2, charge 0, SMILES O=O
- 5-(hydroxymethyl)-2-methylphenol (MNXM164336; metacycM:CPD-18276), C8H10O2, charge 0, SMILES CC1=CC=C(CO)C=C1O
- NAD(+) (MNXM8; chebi:57540), C21H26N7O14P2, charge -1, SMILES NC(=O)C1=CC=C[N+]([C@@H]2O[C@H](COP(=O)([O-])OP(=O)([O-])OC[C@H]3O[C@@H](N4C=NC5=C4N=CN=C5N)[C@H](O)[C@@H]3O)[C@@H](O)[C@H]2O)=C1
- H2O (WATER; mnx:WATER), H2O, charge 0, SMILES [H]O[H]
EC numbers: 1.14.13.M67

The same reaction in each source database:
- MetaCyc RXN-16951: 2,5-xylenol + dioxygen + NADH + H+ => 5-(hydroxymethyl)-2-methylphenol + NAD+ + H2O
- ModelSEED rxn44202: NADH + O2 + H+ + 2,5-dimethylphenol = H2O + NAD + 5-(hydroxymethyl)-2-methylphenol
